Pathway figure: FDT vaccine with the ability to activate systemic immunity for tumor inhibition
Paper: PMC11120279
Automatic matches of the figure's words to Homo sapiens gene names (unchecked): APC, CD4, MERTK, IFNB1
